starch degradation I (MetaCyc pathway; reactions matched in BKMS-react)

1. 4-O-alpha-D-glucopyranosyl-D-glucopyranose + H2O = alpha-D-glucose + alpha-D-glucose
   enzyme: alpha-amylase (EC 3.2.1.1) [Homo sapiens AMY1A, AMY1B, AMY1C, AMY2B, AMY2A; Mus musculus Amy2a5, Amy1; Escherichia coli K-12 malS, amyA; Arabidopsis thaliana AMY1, AMY2, AMY3; Bacillus subtilis subsp. subtilis str. 168 amyE]; oligo-1,6-glucosidase (EC 3.2.1.10) [Homo sapiens SI; Mus musculus Sis; Saccharomyces cerevisiae S288C IMA2, IMA5, IMA3, IMA1, IMA4; Bacillus subtilis subsp. subtilis str. 168 malL, ycdG, yugT]; glucan 1,4-alpha-maltohydrolase (EC 3.2.1.133); alpha-D-xyloside xylohydrolase (EC 3.2.1.177) [Escherichia coli K-12 yicI; Arabidopsis thaliana XYL1, XYL2]; alpha-glucosidase (EC 3.2.1.20) [Homo sapiens GANC, GAA, MGAM; Mus musculus Ganc, Gaa; Saccharomyces cerevisiae S288C MAL12, MAL32; Escherichia coli K-12 malZ]; mannosyl-oligosaccharide alpha-1,3-glucosidase (EC 3.2.1.207) [Homo sapiens GANAB; Mus musculus Ganab; Saccharomyces cerevisiae S288C ROT2]; beta-glucosidase (EC 3.2.1.21) [Homo sapiens GBA3; Escherichia coli K-12 bglX; Arabidopsis thaliana BGLU1, BGLU2, BGLU3, BGLU4, BGLU5, BGLU6, BGLU7, BGLU8, BGLU9, BGLU10, BGLU11, BGLU12]; alpha,alpha-trehalase (EC 3.2.1.28) [Homo sapiens TREH; Mus musculus Treh; Saccharomyces cerevisiae S288C ATH1, NTH1, NTH2; Escherichia coli K-12 treA, treF; Arabidopsis thaliana TRE1]; glucan 1,4-alpha-glucosidase (EC 3.2.1.3) [Homo sapiens MGAM2; Saccharomyces cerevisiae S288C SGA1]; sucrose alpha-glucosidase (EC 3.2.1.48) [Homo sapiens SI; Mus musculus Sis]; glucan 1,3-beta-glucosidase (EC 3.2.1.58) [Saccharomyces cerevisiae S288C BGL2, EXG1, EXG2, SPR1]; glucan 1,6-alpha-glucosidase (EC 3.2.1.70)
   note: natural substrates
   ids: KEGG R00028,R06084; MetaCyc RXN-15910; SABIO-RK 10214,620; BRENDA BS372091,BS411383,BS430366
2. starch + H2O = linear maltooligosaccharides
   enzyme:  (EC 3.2.1); isoamylase (EC 3.2.1.68) [Arabidopsis thaliana ISA1, ISA3]
   note: natural substrates, generic, polymer
   ids: MetaCyc RXN-15908; BRENDA BS393541
3. linear malto-oligosaccharide + H2O = maltose
   enzyme: beta-amylase (EC 3.2.1.2) [Arabidopsis thaliana BAM1, BAM2, BAM3, BAM5, BAM6, BAM7, BAM8]
   note: natural substrates, generic, polymer
   ids: MetaCyc RXN-15909
Gene names in square brackets are Swiss-Prot proteins with that EC number.